Reaction: H(+) [side 1] + ADP [side 1] + Cd(2+) [side 2] + phosphate [side 1] = ATP [side 1] + Cd(2+) [side 1] + H2O [side 1]
Mass and charge balanced. Transport between compartments.
Compounds:
- H(+) (MNXM1; mnx:PROTON), H, charge 1, SMILES [H+]
- ADP (MNXM40333; chebi:456216), C10H12N5O10P2, charge -3, SMILES NC1=NC=NC2=C1N=CN2[C@@H]1O[C@H](COP(=O)([O-])OP(=O)([O-])[O-])[C@@H](O)[C@H]1O
- Cd(2+) (MNXM733186; chebi:48775), Cd, charge 2, SMILES [Cd+2]
- phosphate (MNXM9; chebi:43474), HO4P, charge -2, SMILES [H]OP(=O)([O-])[O-]
- ATP (MNXM3; chebi:30616), C10H12N5O13P3, charge -4, SMILES NC1=NC=NC2=C1N=CN2[C@@H]1O[C@H](COP(=O)([O-])OP(=O)([O-])OP(=O)([O-])[O-])[C@@H](O)[C@H]1O
- H2O (WATER; mnx:WATER), H2O, charge 0, SMILES [H]O[H]

The same reaction in each source database:
- BiGG: ADP C10H12N5O10P2 [cytosol] + H+ [cytosol] + Phosphate [cytosol] + Cadmium [extracellular] = ATP C10H12N5O13P3 [cytosol] + Cadmium [cytosol] + H2O H2O [cytosol]
- BiGG: ADP C10H12N5O10P2 [cytosol] + H+ [cytosol] + Phosphate [cytosol] + Cadmium [periplasm] = ATP C10H12N5O13P3 [cytosol] + Cadmium [cytosol] + H2O H2O [cytosol]
- MetaCyc: Cd2+ [inside] + ATP [inside] + H2O [inside] => Cd2+ [outside] + ADP [inside] + phosphate [inside] + H+ [inside]
- ModelSEED: H2O [inside] + ATP [inside] + Cd2+ [inside] = ADP [inside] + Phosphate [inside] + H+ [inside] + Cd2+ [outside]
- ModelSEED: H2O [outside] + ATP [outside] + Cd2+ [outside] = ADP [outside] + Phosphate [outside] + H+ [outside] + Cd2+ [inside]
- VMH: Water [cytosol] + ATP [cytosol] + Cadmium [cytosol] => h [cytosol] + ADP [cytosol] + hydrogenphosphate [cytosol] + Cadmium [extracellular]
- VMH: Water [cytosol] + ATP [cytosol] + Cadmium [cytosol] => h [cytosol] + ADP [cytosol] + hydrogenphosphate [cytosol] + Cadmium [periplasm]

Names: Cadmium transport out via ABC system; Cadmium (Cd+2) ABC transporter (periplasm); Cadmium-translocating P-type ATPase; 3.6.3.3-RXN.ce; ATP phosphohydrolase (Cd2+-exporting); ATP phosphohydrolase (heavy-metal-exporting); Cadmium (Cd+2) ABC transporter; Cd2+-exporting ATPase; cadmium transport out via ABC system; cadmium-transporting ATPase; CD2abcpp; 3.6.3.46-RXN.cv; ABC-type Cd(2+) transporter; Cd(2+)-exporting ATPase
EC numbers: 3.6.3.3 (Transferred entry: 7.2.2.21); 3.6.3.46 (Transferred entry: 7.2.2.2); 3.A.3.-.-; 7.2.2.2 (ABC-type Cd(2+) transporter); 7.2.2.21 (Cd(2+)-exporting ATPase)
Source identifiers: BiGG CD2abc1, BiGG CD2abcpp, MetaCyc 3.6.3.3-RXN, MetaCyc RXN-21035, ModelSEED rxn05516, ModelSEED rxn08195, ModelSEED rxn18898, ModelSEED rxn44288, VMH CD2abc1, VMH CD2abc1pp
MetaNetX MNXR96495
